MNXR174277: purine-specific RNase

Reaction: RNA-Holder (MNXM681160) + H2O (WATER) = 3-Phosphomonucleotides (MNXM726507) + 3-phosphooligonucleotides (MNXM734592)
Not balanced or not checked.
EC numbers: 3.1.27.4 (Transferred entry: 4.6.1.20)

The same reaction in each source database:
- ModelSEED rxn17842 (purine-specific RNase; 3.1.27.4-RXN.c; Pleospora RNase; RNase U2; RNase U3; Trichoderma koningi RNase III; purine specific endoribonuclease; purine-specific ribonuclease; ribonuclease (purine); ribonuclease U2; ribonuclease U3): H2O + RNA-Holder = 3-Phosphomonucleotides + 3-phosphooligonucleotides
